# 5-Hydroxy-5-(4-hydroxyphenyl)-3-oxopentanoate <=> 4-Hydroxy-4-(4-hydroxyphenyl)-butan-2-one + CO2
KEGG reaction R13078

## Equation
5-Hydroxy-5-(4-hydroxyphenyl)-3-oxopentanoate <=> 4-Hydroxy-4-(4-hydroxyphenyl)-butan-2-one + CO2

## Compounds
  CO2 (C00011, CO2)
  5-Hydroxy-5-(4-hydroxyphenyl)-3-oxopentanoate (C22571, C11H12O5)
  4-Hydroxy-4-(4-hydroxyphenyl)-butan-2-one (C22572, C10H12O3)

## Substrate-product pairs
  5-Hydroxy-5-(4-hydroxyphenyl)-3-oxopentanoate / 4-Hydroxy-4-(4-hydroxyphenyl)-butan-2-one (RC00040)

## Pathways
  Degradation of flavonoids (map00946)

## Orthologs
  naringenin degradation protein FdeI (fdeI, K26185)

## Comment
  decarboxylation
  unclear reaction

## References
  Maria Marin A et al. Genetic and functional characterization of a novel meta-pathway for degradation of naringenin in Herbaspirillum seropedicae SmR1. Environ Microbiol 18:4653-4661 (2016) PMID:27059806
